icam3 (ZFIN:ZDB-GENE-060503-219)
GO-CAM causal activity model. Organism: Danio rerio.

Annotated activities:
- icam3 acts causally upstream of or within ventricular cardiac muscle cell development [mutant phenotype: PMID 29777134]
- icam3 acts causally upstream of or within cardiac muscle contraction [mutant phenotype: PMID 29777134]